Variant: Prothrombin 20210A
KEGG variant 2147v1, Homo sapiens
Type: 
Gene: F2  prothrombin preproprotein

Variations
- mutation 20210G-A; ClinVar: 13310; dbSNP: rs1799963

References
- Doggen CJ et al. Interaction of coagulation defects and cardiovascular risk factors: increased risk of myocardial infarction associated with factor V Leiden or prothrombin 20210A. Circulation 97:1037-41 (1998) PMID:9531249
